EGFR Signaling Pathway
Anti-EGFR Therapy: Mechanism and Advances in Clinical Efficacy in Breast Cancer. John F. Flynn, et al. J Oncol. 2009;2009:526963. PMC2668926, Figure 1

The EGFR Signaling Pathway. (a) Upon EGF-ligand binding to the EGFR there is subsequent dimerization (homo- or hetero-) and tyrosine kinase residue auto-/transphosphorylation of dimer partners, which in turn initiates the actual downstream signaling pathways. (b) Ras signaling cascade in tabulated form. (c) PI3K signaling cascade in tabulated form.

Candidate Homo sapiens genes, from OCR of the figure and alias matching: GRB2, CCND1, CDK4, AN, CDK6
